tertiapin
Mus musculus, Comparative Toxicogenomics Database, MeSH C029738

Effects on cell and tissue processes:
- tertiapin inhibits the reaction [[CNR1 protein results in increased susceptibility to (3R)-((2,3-dihydro-5-methyl-3-((4-morpholinyl)methyl)pyrrolo-(1,2,3-de)-1,4-benzoxazin-6-yl)(1-naphthalenyl))methanone] which results in increased G-protein activated inward rectifier potassium channel activity], in Pituitary Gland, Cell Line, Tumor (PMID 29730318)
- KCNJ5 protein affects the reaction [tertiapin affects the reaction [CACNA1D protein affects regulation of heart rate]], in Heart (PMID 26831068)
- tertiapin affects the reaction [CACNA1D protein affects regulation of heart rate], in Heart (PMID 26831068)
- tertiapin inhibits the reaction [Amlodipine affects regulation of heart rate], in Heart (PMID 26831068)
